7-cyano-7-deazaguanine biosynthesis in Vibrio vulnificus (strain CMCP6)

Class: Purine metabolism

Member: 7-cyano-7-deazaguanine synthase, gene queC (VV1_2720), UniProt Q8D985, EC 6.3.4.20
  7-carboxy-7-carbaguanine + NH4(+) + 2 ATP => 7-cyano-7-carbaguanine + 2 AMP + 2 diphosphate + 2 H(+) [RHEA:27982]
  7-carboxy-7-carbaguanine + ATP + H(+) => 7-carboxyadenylyl-7-carbaguanine + diphosphate [RHEA:85175]
  7-carboxyadenylyl-7-carbaguanine + NH4(+) => 7-amido-7-carbaguanine + AMP + 2 H(+) [RHEA:85179]
  7-amido-7-carbaguanine + ATP => 7-iminomethyladenylyl-7-carbaguanine + diphosphate [RHEA:85183]
  7-iminomethyladenylyl-7-carbaguanine => 7-cyano-7-carbaguanine + AMP + H(+) [RHEA:85187]
  Cofactors: Zn(2+)
  Function: Catalyzes the ATP-dependent conversion of 7-carboxy-7-deazaguanine (CDG) to 7-cyano-7-deazaguanine (preQ(0)).
  Evidence for the pathway: by sequence model
